Organism: Streptomyces scabiei 87.22
Source: RegPrecise 3
Regulator type: Transcription factor
Regulation mode: repressor
Size: 14 genes in 11 operons
Method: comparative genomics reconstruction; positions are relative to the first gene's start codon

Regulated operons:
Operon bglC2
  Site: CAATGGGAGCGCTTCCATGC at -16 (score 5.8)
  bglC2 (SCAB_57721): Beta-glucosidase (EC 3.2.1.21)
Operon gunA2
  Site: AAATGGGAGCGCTCCCAAAG at -85 (score 6.1)
  gunA2 (SCAB_5981): Endoglucanase A (EC 3.2.1.4)
Operon lamA1
  Site: TTTTGAGAGCGCTCTCAGGA at -140 (score 5.7)
  lamA1 (SCAB_15711): Predicted endo-1,3-beta-glucanase
Operon gunA
  Site: GGGTGGGAGCGCTCCCATGT at -180 (score 6)
  gunA (SCAB_21081): Endoglucanase A (EC 3.2.1.4)
Operon cebE-cebF-cebG
  Site: TCGTGGGAGCGCTCCCACAG at -133 (score 6.7)
  cebE (SCAB_57751): Cellobiose specific ABC transporter, substrate-binding protein
  cebF (SCAB_57741): Cellobiose specific ABC transporter, permease protein 1
  cebG (SCAB_57731): Cellobiose specific ABC transporter, permease protein 2
Operon celA1
  Site: TCTTGGGAGCGCTCCCAATC at -63 (score 6.1)
  celA1 (SCAB_90081): Endoglucanase (EC 3.2.1.4)
Operon cel1
  Site: AATTGGGAGCGCTCCCACTT at -93 (score 5.9)
  cel1 (SCAB_8871): Secreted endoglucanase
Operon cbhB-celA3
  Sites: TGGTGGAACCGCTCCCACTG at -286 (score 5.3); ATATGGGAGCGCTCCCACTG at -133 (score 6.3)
  cbhB (SCAB_17011): 1,4-beta-cellobiohydrolase B (EC 3.2.1.91)
  celA3 (SCAB_17021): Predicted endo-1,4-beta-glucanase
Operon cbhB
  Sites: GTCGGGAACCGCTCCCACTG at -251 (score 4.7); TCATGGGAGCGCTCCCACTG at -108 (score 6.5)
  cbhB (SCAB_90091): 1,4-beta-cellobiohydrolase B (EC 3.2.1.91)
Operon celA2
  Sites: TACTGGAAGCGCTTCCAATG at -131 (score 5.1); CAATGGGAGCGCTCCCACCT at -116 (score 6)
  celA2 (SCAB_16431): Endoglucanase (EC 3.2.1.4)
Operon cbhA
  Sites: CAGTGGGAGCGCTCCCATAT at -314 (score 6.3); CAGTGGGAGCGGTTCCACCA at -161 (score 5.3)
  cbhA (SCAB_17001): 1,4-beta-cellobiohydrolase A (EC 3.2.1.91)

Regulon: CelR regulon
Biological process: Cellobiose utilization
Effector: Cellobiose
Regulator family: LacI
Regulator locus tag: SCAB_57761, SCAB_2431
Regulog: CelR - Streptomycetaceae
